Reaction: H2O + Dabcyl-KTLEALFQGPPVYE-Edans <-> GPPVYE-Edans + Dabcyl-KTLEALFQ (SABIO-RK)

Coxsackievirus: picornain 3C (EC 3.4.22.28), Q66338. Source: Irreversible inhibitors of the 3C protease of Coxsackie virus through templated assembly of protein-binding fragments (PMID 27677239).
  - Dabcyl-KTLEALFQGPPVYE-Edans + H2O => GPPVYE-Edans + Dabcyl-KTLEALFQ; inhibited by Ethyl (2S,3S)-epoxy-4-oxo-butanoate
  - Dabcyl-KTLEALFQGPPVYE-Edans + H2O => Dabcyl-KTLEALFQ + GPPVYE-Edans; inhibited by O-Ethyl 4-(5-amino-1-cycloheptyl-1,2-dihydropyrazol-3-one-4-yl)-(2S,3R)-epoxybutanoate
  - Dabcyl-KTLEALFQGPPVYE-Edans + H2O => GPPVYE-Edans + Dabcyl-KTLEALFQ; inhibited by O-Ethyl 4-(1-cycloheptyl-1,2-dihydropyrazol-3-one-5-yl)-amino-4-oxo-(2R,3R)/(2S,3S)-epoxy-butanoate
  - H2O + Dabcyl-KTLEALFQGPPVYE-Edans => Dabcyl-KTLEALFQ + GPPVYE-Edans; inhibited by O-Ethyl 4-(5-Amino-1-cycloheptyl-1,2-dihydropyrazol-3-one-4-yl)-2E-butenoate
  - H2O + Dabcyl-KTLEALFQGPPVYE-Edans => Dabcyl-KTLEALFQ + GPPVYE-Edans; inhibited by O-Ethyl 4-(5-amino-1-cycloheptyl-1,2-dihydropyrazol-3-one-4-yl)-4-oxo-2E-butenoate
  - Dabcyl-KTLEALFQGPPVYE-Edans + H2O => GPPVYE-Edans + Dabcyl-KTLEALFQ; inhibited by O-Ethyl 4-(5-amino-1-phenyl-1,2-dihydropyrazol-3-one-4-yl)-4-oxo-2E-butenoate
  - Dabcyl-KTLEALFQGPPVYE-Edans + H2O => Dabcyl-KTLEALFQ + GPPVYE-Edans; inhibited by O-(5-Amino-1-cycloheptyl-1H-pyrazol-3-yl)-O'-ethyl but-2E-enedioate
  - Dabcyl-KTLEALFQGPPVYE-Edans + H2O => GPPVYE-Edans + Dabcyl-KTLEALFQ; inhibited by O-Ethyl N-(1-cycloheptyl-1,2-dihydropyrazol-3-one-5-yl)-3-carbamoyl-2Z-propenoate
  - H2O + Dabcyl-KTLEALFQGPPVYE-Edans => Dabcyl-KTLEALFQ + GPPVYE-Edans; inhibited by O-Ethyl 3-carbamoyl-2Z-propenoate
  - H2O + Dabcyl-KTLEALFQGPPVYE-Edans => GPPVYE-Edans + Dabcyl-KTLEALFQ; inhibited by N-Ethyl-N'-(1-cycloheptyl-1,2-dihydropyrazol-3-one-5-yl)-2Z-butene-diamide
  - H2O + Dabcyl-KTLEALFQGPPVYE-Edans => GPPVYE-Edans + Dabcyl-KTLEALFQ; inhibited by Ethyl N-(1-(4-heptyl)-1,2-dihydropyrazol-3-one-5-yl)-carbamoyl-2Z-propenoate
  - Dabcyl-KTLEALFQGPPVYE-Edans + H2O => Dabcyl-KTLEALFQ + GPPVYE-Edans; inhibited by Ethyl N-(1H-1,2-dihydropyrazol-3-one-5-yl)-3-carbamoyl-2Z-propenoate
  - Dabcyl-KTLEALFQGPPVYE-Edans + H2O => Dabcyl-KTLEALFQ + GPPVYE-Edans; inhibited by N-(1-Cycloheptyl-1,2-dihydropyrazol-3-one-5-yl)-3-(phenylsulfonyl)-2E-prop-ene-amide
  - H2O + Dabcyl-KTLEALFQGPPVYE-Edans => Dabcyl-KTLEALFQ + GPPVYE-Edans; inhibited by N-(1-Isopropyl-1,2-dihydropyrazol-3-one-5-yl)-3-(phenylsulfonyl)-2E-prop-ene-amide
  - H2O + Dabcyl-KTLEALFQGPPVYE-Edans => GPPVYE-Edans + Dabcyl-KTLEALFQ; inhibited by N-(1-Cycloheptyl-1,2-dihydropyrazol-3-one-5-yl)-3-(phenylsulfonyl)-2E-prop-ene-amide
  - H2O + Dabcyl-KTLEALFQGPPVYE-Edans => GPPVYE-Edans + Dabcyl-KTLEALFQ; inhibited by Ethyl (2S,3S)-epoxy-4-oxo-butanoate, 5-Amino-1-cycloheptyl-1,2-dihydro-pyrazol-3-one